C1y-C8x:X-*:C1y+C2x-C8x+C8x; C1y-C8x:X-*:C1y+C2x-C8x+C8x
KEGG reaction class RC01408 (atom-type changes at the reaction centre, the different atoms and the matched atoms)

Substrate-product pairs
* Benzene / 5,6-Dichloro-1,3-cyclohexadiene

Reactions
* 5,6-Dichloro-1,3-cyclohexadiene <=> Benzene + 2 Cl- (R05536)

Pathways
* Chlorocyclohexane and chlorobenzene degradation (rn00361)
* Microbial metabolism in diverse environments (rn01120)
